# MFS transporter, DHA2 family, lincomycin resistance protein
KEGG ortholog K18926
Symbol: lmrB

## Functional classification
KEGG Orthology (KO) > Brite Hierarchies > Protein families: signaling and cellular processes > Transporters
Transporters > Major facilitator superfamily (MFS) > Drug transporters > Drug:H+ antiporter-2 (14 spanner) (DHA2) family

## Genes in model organisms
Bacillus subtilis subsp. subtilis 168: lmrB

## Cross-references
COG: COG0477
TC: 2.A.1.3.30

## References
Hirooka K et al. Dual regulation of the Bacillus subtilis regulon comprising the lmrAB and yxaGH operons and yxaF gene by two transcriptional repressors, LmrA and YxaF, in response to flavonoids. J Bacteriol 189:5170-82 (2007) doi:10.1128/JB.00079-07
Kim HJ et al. Gene lmrB of Corynebacterium glutamicum confers efflux-mediated resistance to lincomycin. Mol Cells 12:112-6 (2001)
